One subsystem of OptFlux repository model AraGEM, a genome-scale metabolic model of Arabidopsis thaliana: 1 reaction and 4 genes.

reaction | equation | compartment | EC | gene rule | PMID
enzyme N6-(dihydrolipoyl)lysine:NAD+ oxidoreductase; dihydrolipoyl dehydrogenase | Enzyme N6-(dihydrolipoyl)lysine + NAD+ ⇌ Enzyme N6-(lipoyl)lysine + NADH + H+_m | mitochondrion | 1.8.1.4 | mtLPD1 or LPD1 or mtLPD2 or AT4G16155 | -

Subsystem: TCA cycle